Equation: N-methylethanolamine phosphate + CTP + H(+) = CDP-N-methylethanolamine + diphosphate
Left side:
- N-methylethanolamine phosphate [N-methylethanolaminium phosphate(1−)]: CHEBI:57781; formula C3H9NO4P, charge -1; SMILES C[NH2+]CCOP(=O)([O-])[O-]
- CTP [CTP(4−)]: CHEBI:37563; formula C9H12N3O14P3, charge -4; SMILES Nc1ccn([C@@H]2O[C@H](COP(=O)([O-])OP(=O)([O-])OP(=O)([O-])[O-])[C@@H](O)[C@H]2O)c(=O)n1
- H(+) [hydron]: CHEBI:15378; formula H, charge 1; SMILES [H+]
Right side:
- CDP-N-methylethanolamine [CDP-N-methylethanolamine(1−)]: CHEBI:57547; formula C12H21N4O11P2, charge -1; SMILES C[NH2+]CCOP(=O)([O-])OP(=O)([O-])OC[C@H]1O[C@@H](n2ccc(N)nc2=O)[C@H](O)[C@@H]1O
- diphosphate [diphosphate(3−)]: CHEBI:33019; formula HO7P2, charge -3; SMILES O=P([O-])([O-])OP(=O)([O-])O
Reaction SMILES (left to right): C[NH2+]CCOP(=O)([O-])[O-].NC1=NC(=O)N([C@@H]2O[C@H](COP(=O)([O-])OP(=O)([O-])OP(=O)([O-])[O-])[C@@H](O)[C@H]2O)C=C1.[H+]>>C[NH2+]CCOP(=O)([O-])OP(=O)([O-])OC[C@H]1O[C@@H](N2C=CC(N)=NC2=O)[C@H](O)[C@@H]1O.O=P([O-])([O-])OP(=O)([O-])O
Status: approved, chemically balanced.

Literature: PMID:16666464

Enzyme classification: EC 2.7.7.57, N-methylphosphoethanolamine cytidylyltransferase
Gene Ontology function: GO:0047353 N-methylphosphoethanolamine cytidylyltransferase activity
Cross-references: MetaCyc 2.7.7.57-RXN; KEGG R03375
Rhea entry RHEA:10576.
